# Cation channel sperm-associated protein 3 (gene CATSPER3, UniProt Q86XQ3, HMDBP07639, locus 5q31.1); also called Ca(v)-like protein, CatSper3, One-repeat calcium channel-like protein

Organism: Homo sapiens
Location: Multi-pass membrane protein; Cell projection; cilium; flagellum membrane
General function: Involved in ion channel activity
Specific function: Voltage-gated calcium channel that plays a central role in sperm cell hyperactivation. Controls calcium entry to mediate the hyperactivated motility, a step needed for sperm motility which is essential late in the preparation of sperm for fertilization. Activated by intracellular alkalinization
Domains: Ion_trans (PF00520)

## Associated metabolites
Calcium

## Gene Ontology
Component: cell part; membrane
Function: transporter activity; ion channel activity; transmembrane transporter activity; substrate-specific transmembrane transporter activity; ion transmembrane transporter activity
Process: transmembrane transport; ion transport; transport; establishment of localization

## References
PMID 15489334, PMID 17347248, PMID 12646162, PMID 12932298